Timolol
Mustela, Comparative Toxicogenomics Database, MeSH D013999

Interactions in context:
- Timolol inhibits the reaction [cyanopindolol binds to ADRB1 protein] (PMID 11815381)
